Notch signaling pathway
Notch Signaling in Vascular Endothelial Cells, Angiogenesis, and Tumor Progression: An Update and Prospective. Abdellah Akil, et al. Front Cell Dev Biol. 2021;9:642352. PMC7928398, F1

Overview of the Notch signaling pathway. Binding of the Notch ligands (Delta-like 1, Delta-like 3, Delta-like 4, Jagged 1 and Jagged 2) to the transmembrane Notch receptors (Notch 1–4) results in proteolytic cleavage events by ADAM and γ-secretase to mediate the release of the Notch intracellular domain (NICD). The NICD then enters the nucleus and interacts with cofactors to regulate the expression of target genes involved in EndoMT, angiogenesis, and CSC biology.

Automatic matches of the figure's words to Homo sapiens gene names (unchecked): NOTCH2, NOTCH4, NOTCH1, NOTCH3, CSHL1
